Reactions of EC class 1.17.7 outside named pathways (BKMS-react)

1. chlorophyll a2 + oxidized ferredoxin [iron-sulfur] cluster + H2O = 71-hydroxychlorophyll a2 + reduced ferredoxin [iron-sulfur] cluster + H+
   enzyme: 7-hydroxymethyl chlorophyll a reductase (EC 1.17.7.2)
   note: natural substrates, generic, protein
   ids: MetaCyc RXN-21293
2. isopentenyl diphosphate + NAD+ + H2O = (E)-4-hydroxy-3-methylbut-2-en-1-yl diphosphate + NADH
   enzyme: 4-hydroxy-3-methylbut-2-en-1-yl diphosphate reductase (EC 1.17.7.4)
   note: natural substrates
   ids: BRENDA BS370494_WOP
3. (E)-4-hydroxy-3-methylbut-2-en-1-yl diphosphate + NADH + H+ = dimethylallyl diphosphate + NAD+ + H2O
   enzyme: 4-hydroxy-3-methylbut-2-en-1-yl diphosphate reductase (EC 1.17.7.4)
   note: natural substrates
   ids: BRENDA BS415504_WOP
4. isopentenyl diphosphate + NADP+ + H2O = (E)-4-hydroxy-3-methylbut-2-en-1-yl diphosphate + NADPH
   enzyme: 4-hydroxy-3-methylbut-2-en-1-yl diphosphate reductase (EC 1.17.7.4)
   note: natural substrates
   ids: BRENDA BS370494
5. (E)-4-hydroxy-3-methylbut-2-en-1-yl diphosphate + NADPH + H+ = dimethylallyl diphosphate + NADP+ + H2O
   enzyme: 4-hydroxy-3-methylbut-2-en-1-yl diphosphate reductase (EC 1.17.7.4)
   note: natural substrates
   ids: BRENDA BS415504